Practolol
Canis lupus familiaris, Comparative Toxicogenomics Database, MeSH D011217

Effects on cell and tissue processes:
- Practolol results in decreased regulation of heart rate, in Heart (PMID 6168853)
